Curated chemical-gene interactions, Comparative Toxicogenomics Database (part 4 of 7)
Organism: Mus musculus

- [the compound results in increased abundance of N-(1,3-dimethylbutyl)-N'-phenyl-p-phenylenediamine quinone] which results in decreased expression of KITL mRNA (PMID 38574660)
- [the compound results in increased abundance of N-(1,3-dimethylbutyl)-N'-phenyl-p-phenylenediamine quinone] which results in increased expression of KLC3 mRNA (PMID 38574660)
- [the compound results in increased abundance of N-(1,3-dimethylbutyl)-N'-phenyl-p-phenylenediamine quinone] which results in decreased expression of KLHL14 mRNA (PMID 38574660)
- [the compound results in increased abundance of N-(1,3-dimethylbutyl)-N'-phenyl-p-phenylenediamine quinone] which results in decreased expression of KLHL22 mRNA (PMID 38574660)
- [the compound results in increased abundance of N-(1,3-dimethylbutyl)-N'-phenyl-p-phenylenediamine quinone] which results in decreased expression of KLHL23 mRNA (PMID 38574660)
- [the compound results in increased abundance of N-(1,3-dimethylbutyl)-N'-phenyl-p-phenylenediamine quinone] which results in increased expression of KLHL25 mRNA (PMID 38574660)
- [the compound results in increased abundance of N-(1,3-dimethylbutyl)-N'-phenyl-p-phenylenediamine quinone] which results in decreased expression of KLK1B24 mRNA (PMID 38574660)
- [the compound results in increased abundance of N-(1,3-dimethylbutyl)-N'-phenyl-p-phenylenediamine quinone] which results in increased expression of KLK1B26 mRNA (PMID 38574660)
- [the compound results in increased abundance of N-(1,3-dimethylbutyl)-N'-phenyl-p-phenylenediamine quinone] which results in increased expression of KLK1B8 mRNA (PMID 38574660)
- [the compound results in increased abundance of N-(1,3-dimethylbutyl)-N'-phenyl-p-phenylenediamine quinone] which results in decreased expression of KMT2A mRNA (PMID 38574660)
- [the compound results in increased abundance of N-(1,3-dimethylbutyl)-N'-phenyl-p-phenylenediamine quinone] which results in increased expression of KRT14 mRNA (PMID 38574660)
- [the compound results in increased abundance of N-(1,3-dimethylbutyl)-N'-phenyl-p-phenylenediamine quinone] which results in increased expression of KRT19 mRNA (PMID 38574660)
- [the compound results in increased abundance of N-(1,3-dimethylbutyl)-N'-phenyl-p-phenylenediamine quinone] which results in decreased expression of KTN1 mRNA (PMID 38574660)
- [the compound results in increased abundance of N-(1,3-dimethylbutyl)-N'-phenyl-p-phenylenediamine quinone] which results in decreased expression of KYAT3 mRNA (PMID 38574660)
- [the compound results in increased abundance of N-(1,3-dimethylbutyl)-N'-phenyl-p-phenylenediamine quinone] which results in decreased expression of LACTB mRNA (PMID 38574660)
- [the compound results in increased abundance of N-(1,3-dimethylbutyl)-N'-phenyl-p-phenylenediamine quinone] which results in decreased expression of LEPROTL1 mRNA (PMID 38574660)
- [the compound results in increased abundance of N-(1,3-dimethylbutyl)-N'-phenyl-p-phenylenediamine quinone] which results in increased expression of LHB mRNA (PMID 38574660)
- [the compound results in increased abundance of N-(1,3-dimethylbutyl)-N'-phenyl-p-phenylenediamine quinone] which results in decreased expression of LIFR mRNA (PMID 38574660)
- [the compound results in increased abundance of N-(1,3-dimethylbutyl)-N'-phenyl-p-phenylenediamine quinone] which results in increased expression of LIMD2 mRNA (PMID 38574660)
- [the compound results in increased abundance of N-(1,3-dimethylbutyl)-N'-phenyl-p-phenylenediamine quinone] which results in decreased expression of LIPA mRNA (PMID 38574660)
- [the compound results in increased abundance of N-(1,3-dimethylbutyl)-N'-phenyl-p-phenylenediamine quinone] which results in increased expression of LKAAEAR1 mRNA (PMID 38574660)
- [the compound results in increased abundance of N-(1,3-dimethylbutyl)-N'-phenyl-p-phenylenediamine quinone] which results in increased expression of LMNTD2 mRNA (PMID 38574660)
- [the compound results in increased abundance of N-(1,3-dimethylbutyl)-N'-phenyl-p-phenylenediamine quinone] which results in increased expression of LMTK3 mRNA (PMID 38574660)
- [the compound results in increased abundance of N-(1,3-dimethylbutyl)-N'-phenyl-p-phenylenediamine quinone] which results in decreased expression of LNPEP mRNA (PMID 38574660)
- [the compound results in increased abundance of N-(1,3-dimethylbutyl)-N'-phenyl-p-phenylenediamine quinone] which results in decreased expression of LONRF3 mRNA (PMID 38574660)
- [the compound results in increased abundance of N-(1,3-dimethylbutyl)-N'-phenyl-p-phenylenediamine quinone] which results in increased expression of LOXHD1 mRNA (PMID 38574660)
- [the compound results in increased abundance of N-(1,3-dimethylbutyl)-N'-phenyl-p-phenylenediamine quinone] which results in increased expression of LOXL4 mRNA (PMID 38574660)
- [the compound results in increased abundance of N-(1,3-dimethylbutyl)-N'-phenyl-p-phenylenediamine quinone] which results in decreased expression of LRIG3 mRNA (PMID 38574660)
- [the compound results in increased abundance of N-(1,3-dimethylbutyl)-N'-phenyl-p-phenylenediamine quinone] which results in decreased expression of LRP6 mRNA (PMID 38574660)
- [the compound results in increased abundance of N-(1,3-dimethylbutyl)-N'-phenyl-p-phenylenediamine quinone] which results in increased expression of LRRC29 mRNA (PMID 38574660)
- [the compound results in increased abundance of N-(1,3-dimethylbutyl)-N'-phenyl-p-phenylenediamine quinone] which results in increased expression of LRTM2 mRNA (PMID 38574660)
- [the compound results in increased abundance of N-(1,3-dimethylbutyl)-N'-phenyl-p-phenylenediamine quinone] which results in increased expression of LRWD1 mRNA (PMID 38574660)
- [the compound results in increased abundance of N-(1,3-dimethylbutyl)-N'-phenyl-p-phenylenediamine quinone] which results in increased expression of LSMEM2 mRNA (PMID 38574660)
- [the compound results in increased abundance of N-(1,3-dimethylbutyl)-N'-phenyl-p-phenylenediamine quinone] which results in increased expression of LYPD6B mRNA (PMID 38574660)
- [the compound results in increased abundance of N-(1,3-dimethylbutyl)-N'-phenyl-p-phenylenediamine quinone] which results in increased expression of MACROH2A3 mRNA (PMID 38574660)
- [the compound results in increased abundance of N-(1,3-dimethylbutyl)-N'-phenyl-p-phenylenediamine quinone] which results in decreased expression of MAD2L1 mRNA (PMID 38574660)
- [the compound results in increased abundance of N-(1,3-dimethylbutyl)-N'-phenyl-p-phenylenediamine quinone] which results in decreased expression of MAGEC2 mRNA (PMID 38574660)
- [the compound results in increased abundance of N-(1,3-dimethylbutyl)-N'-phenyl-p-phenylenediamine quinone] which results in decreased expression of MALT1 mRNA (PMID 38574660)
- [the compound results in increased abundance of N-(1,3-dimethylbutyl)-N'-phenyl-p-phenylenediamine quinone] which results in decreased expression of MAN2A1 mRNA (PMID 38574660)
- [the compound results in increased abundance of N-(1,3-dimethylbutyl)-N'-phenyl-p-phenylenediamine quinone] which results in decreased expression of MANSC4 mRNA (PMID 38574660)
- [the compound results in increased abundance of N-(1,3-dimethylbutyl)-N'-phenyl-p-phenylenediamine quinone] which results in decreased expression of MAP1B mRNA (PMID 38574660)
- [the compound results in increased abundance of N-(1,3-dimethylbutyl)-N'-phenyl-p-phenylenediamine quinone] which results in increased expression of MAP1LC3A mRNA (PMID 38574660)
- [the compound results in increased abundance of N-(1,3-dimethylbutyl)-N'-phenyl-p-phenylenediamine quinone] which results in decreased expression of MAP2K4 mRNA (PMID 38574660)
- [the compound results in increased abundance of N-(1,3-dimethylbutyl)-N'-phenyl-p-phenylenediamine quinone] which results in decreased expression of MAP7D2 mRNA (PMID 38574660)
- [the compound results in increased abundance of N-(1,3-dimethylbutyl)-N'-phenyl-p-phenylenediamine quinone] which results in decreased expression of MAPK1 mRNA (PMID 38574660)
- [the compound results in increased abundance of N-(1,3-dimethylbutyl)-N'-phenyl-p-phenylenediamine quinone] which results in decreased expression of MAPK1 protein (PMID 38574660)
- [the compound results in increased abundance of N-(1,3-dimethylbutyl)-N'-phenyl-p-phenylenediamine quinone] which results in decreased expression of MAPK14 mRNA (PMID 38574660)
- [the compound results in increased abundance of N-(1,3-dimethylbutyl)-N'-phenyl-p-phenylenediamine quinone] which results in increased expression of MAPK8IP2 mRNA (PMID 38574660)
- [the compound results in increased abundance of N-(1,3-dimethylbutyl)-N'-phenyl-p-phenylenediamine quinone] which results in decreased expression of MAPRE1 mRNA (PMID 38574660)
- [the compound results in increased abundance of N-(1,3-dimethylbutyl)-N'-phenyl-p-phenylenediamine quinone] which results in increased expression of MARK1-PS1 mRNA (PMID 38574660)
- [the compound results in increased abundance of N-(1,3-dimethylbutyl)-N'-phenyl-p-phenylenediamine quinone] which results in decreased expression of MBNL2 mRNA (PMID 38574660)
- [the compound results in increased abundance of N-(1,3-dimethylbutyl)-N'-phenyl-p-phenylenediamine quinone] which results in decreased expression of MBOAT2 mRNA (PMID 38574660)
- [the compound results in increased abundance of N-(1,3-dimethylbutyl)-N'-phenyl-p-phenylenediamine quinone] which results in increased expression of MCAT mRNA (PMID 38574660)
- [the compound results in increased abundance of N-(1,3-dimethylbutyl)-N'-phenyl-p-phenylenediamine quinone] which results in decreased expression of MCM4 mRNA (PMID 38574660)
- [the compound results in increased abundance of N-(1,3-dimethylbutyl)-N'-phenyl-p-phenylenediamine quinone] which results in increased expression of MEA1 mRNA (PMID 38574660)
- [the compound results in increased abundance of N-(1,3-dimethylbutyl)-N'-phenyl-p-phenylenediamine quinone] which results in decreased expression of MED12L mRNA (PMID 38574660)
- [the compound results in increased abundance of N-(1,3-dimethylbutyl)-N'-phenyl-p-phenylenediamine quinone] which results in increased expression of MED16 mRNA (PMID 38574660)
- [the compound results in increased abundance of N-(1,3-dimethylbutyl)-N'-phenyl-p-phenylenediamine quinone] which results in increased expression of MED9OS mRNA (PMID 38574660)
- [the compound results in increased abundance of N-(1,3-dimethylbutyl)-N'-phenyl-p-phenylenediamine quinone] which results in decreased expression of MEF2A mRNA (PMID 38574660)
- [the compound results in increased abundance of N-(1,3-dimethylbutyl)-N'-phenyl-p-phenylenediamine quinone] which results in increased expression of MESP1 mRNA (PMID 38574660)
- [the compound results in increased abundance of N-(1,3-dimethylbutyl)-N'-phenyl-p-phenylenediamine quinone] which results in increased expression of MEX3D mRNA (PMID 38574660)
- [the compound results in increased abundance of N-(1,3-dimethylbutyl)-N'-phenyl-p-phenylenediamine quinone] which results in decreased expression of MFAP1A mRNA (PMID 38574660)
- [the compound results in increased abundance of N-(1,3-dimethylbutyl)-N'-phenyl-p-phenylenediamine quinone] which results in decreased expression of MFAP1B mRNA (PMID 38574660)
- [the compound results in increased abundance of N-(1,3-dimethylbutyl)-N'-phenyl-p-phenylenediamine quinone] which results in decreased expression of MFGE8 mRNA (PMID 38574660)
- [the compound results in increased abundance of N-(1,3-dimethylbutyl)-N'-phenyl-p-phenylenediamine quinone] which results in decreased expression of MFSD1 mRNA (PMID 38574660)
- [the compound results in increased abundance of N-(1,3-dimethylbutyl)-N'-phenyl-p-phenylenediamine quinone] which results in increased expression of MFSD12 mRNA (PMID 38574660)
- [the compound results in increased abundance of N-(1,3-dimethylbutyl)-N'-phenyl-p-phenylenediamine quinone] which results in decreased expression of MIA2 mRNA (PMID 38574660)
- [the compound results in increased abundance of N-(1,3-dimethylbutyl)-N'-phenyl-p-phenylenediamine quinone] which results in increased expression of MICAL3 mRNA (PMID 38574660)
- [the compound results in increased abundance of N-(1,3-dimethylbutyl)-N'-phenyl-p-phenylenediamine quinone] which results in decreased expression of MICU2 mRNA (PMID 38574660)
- [the compound results in increased abundance of N-(1,3-dimethylbutyl)-N'-phenyl-p-phenylenediamine quinone] which results in decreased expression of MID2 mRNA (PMID 38574660)
- [the compound results in increased abundance of N-(1,3-dimethylbutyl)-N'-phenyl-p-phenylenediamine quinone] which results in decreased expression of MIER1 mRNA (PMID 38574660)
- [the compound results in increased abundance of N-(1,3-dimethylbutyl)-N'-phenyl-p-phenylenediamine quinone] which results in decreased expression of MIR186 mRNA (PMID 38574660)
- [the compound results in increased abundance of N-(1,3-dimethylbutyl)-N'-phenyl-p-phenylenediamine quinone] which results in increased expression of MIR339 mRNA (PMID 38574660)
- [the compound results in increased abundance of N-(1,3-dimethylbutyl)-N'-phenyl-p-phenylenediamine quinone] which results in increased expression of MIR5125 mRNA (PMID 38574660)
- [the compound results in increased abundance of N-(1,3-dimethylbutyl)-N'-phenyl-p-phenylenediamine quinone] which results in decreased expression of MIR7241 mRNA (PMID 38574660)
- [the compound results in increased abundance of N-(1,3-dimethylbutyl)-N'-phenyl-p-phenylenediamine quinone] which results in increased expression of MISFA mRNA (PMID 38574660)
- [the compound results in increased abundance of N-(1,3-dimethylbutyl)-N'-phenyl-p-phenylenediamine quinone] which results in decreased expression of MKI67 mRNA (PMID 38574660)
- [the compound results in increased abundance of N-(1,3-dimethylbutyl)-N'-phenyl-p-phenylenediamine quinone] which results in decreased expression of MMD2 mRNA (PMID 38574660)
- [the compound results in increased abundance of N-(1,3-dimethylbutyl)-N'-phenyl-p-phenylenediamine quinone] which results in increased expression of MMP2 mRNA (PMID 38574660)
- [the compound results in increased abundance of N-(1,3-dimethylbutyl)-N'-phenyl-p-phenylenediamine quinone] which results in decreased expression of MOB1A mRNA (PMID 38574660)
- [the compound results in increased abundance of N-(1,3-dimethylbutyl)-N'-phenyl-p-phenylenediamine quinone] which results in decreased expression of MORC1 mRNA (PMID 38574660)
- [the compound results in increased abundance of N-(1,3-dimethylbutyl)-N'-phenyl-p-phenylenediamine quinone] which results in decreased expression of MORC4 mRNA (PMID 38574660)
- [the compound results in increased abundance of N-(1,3-dimethylbutyl)-N'-phenyl-p-phenylenediamine quinone] which results in decreased expression of MOSPD2 mRNA (PMID 38574660)
- [the compound results in increased abundance of N-(1,3-dimethylbutyl)-N'-phenyl-p-phenylenediamine quinone] which results in increased expression of MOSPD4 mRNA (PMID 38574660)
- [the compound results in increased abundance of N-(1,3-dimethylbutyl)-N'-phenyl-p-phenylenediamine quinone] which results in decreased expression of MOV10 mRNA (PMID 38574660)
- [the compound results in increased abundance of N-(1,3-dimethylbutyl)-N'-phenyl-p-phenylenediamine quinone] which results in increased expression of MPO mRNA (PMID 38574660)
- [the compound results in increased abundance of N-(1,3-dimethylbutyl)-N'-phenyl-p-phenylenediamine quinone] which results in decreased expression of MPZL1 mRNA (PMID 38574660)
- [the compound results in increased abundance of N-(1,3-dimethylbutyl)-N'-phenyl-p-phenylenediamine quinone] which results in decreased expression of MRC1 mRNA (PMID 38574660)
- [the compound results in increased abundance of N-(1,3-dimethylbutyl)-N'-phenyl-p-phenylenediamine quinone] which results in increased expression of MRPL12 mRNA (PMID 38574660)
- [the compound results in increased abundance of N-(1,3-dimethylbutyl)-N'-phenyl-p-phenylenediamine quinone] which results in increased expression of MRPL2 mRNA (PMID 38574660)
- [the compound results in increased abundance of N-(1,3-dimethylbutyl)-N'-phenyl-p-phenylenediamine quinone] which results in decreased expression of MRPL3 mRNA (PMID 38574660)
- [the compound results in increased abundance of N-(1,3-dimethylbutyl)-N'-phenyl-p-phenylenediamine quinone] which results in increased expression of MRPL54 mRNA (PMID 38574660)
- [the compound results in increased abundance of N-(1,3-dimethylbutyl)-N'-phenyl-p-phenylenediamine quinone] which results in increased expression of MRPL55 mRNA (PMID 38574660)
- [the compound results in increased abundance of N-(1,3-dimethylbutyl)-N'-phenyl-p-phenylenediamine quinone] which results in decreased expression of MS4A18 mRNA (PMID 38574660)
- [the compound results in increased abundance of N-(1,3-dimethylbutyl)-N'-phenyl-p-phenylenediamine quinone] which results in decreased expression of MSANTD4 mRNA (PMID 38574660)
- [the compound results in increased abundance of N-(1,3-dimethylbutyl)-N'-phenyl-p-phenylenediamine quinone] which results in decreased expression of MSH2 mRNA (PMID 38574660)
- [the compound results in increased abundance of N-(1,3-dimethylbutyl)-N'-phenyl-p-phenylenediamine quinone] which results in increased expression of MSLN mRNA (PMID 38574660)
- [the compound results in increased abundance of N-(1,3-dimethylbutyl)-N'-phenyl-p-phenylenediamine quinone] which results in decreased expression of MSMO1 mRNA (PMID 38574660)
- [the compound results in increased abundance of N-(1,3-dimethylbutyl)-N'-phenyl-p-phenylenediamine quinone] which results in decreased expression of MT2 mRNA (PMID 38574660)
- [the compound results in increased abundance of N-(1,3-dimethylbutyl)-N'-phenyl-p-phenylenediamine quinone] which results in decreased expression of MTCL1 mRNA (PMID 38574660)
- [the compound results in increased abundance of N-(1,3-dimethylbutyl)-N'-phenyl-p-phenylenediamine quinone] which results in decreased expression of MTM1 mRNA (PMID 38574660)
- [the compound results in increased abundance of N-(1,3-dimethylbutyl)-N'-phenyl-p-phenylenediamine quinone] which results in increased expression of MUC1 mRNA (PMID 38574660)
- [the compound results in increased abundance of N-(1,3-dimethylbutyl)-N'-phenyl-p-phenylenediamine quinone] which results in decreased expression of MUC16 mRNA (PMID 38574660)
- [the compound results in increased abundance of N-(1,3-dimethylbutyl)-N'-phenyl-p-phenylenediamine quinone] which results in decreased expression of MUM1L1 mRNA (PMID 38574660)
- [the compound results in increased abundance of N-(1,3-dimethylbutyl)-N'-phenyl-p-phenylenediamine quinone] which results in increased expression of MUS81 mRNA (PMID 38574660)
- [the compound results in increased abundance of N-(1,3-dimethylbutyl)-N'-phenyl-p-phenylenediamine quinone] which results in decreased expression of MVB12B mRNA (PMID 38574660)
- [the compound results in increased abundance of N-(1,3-dimethylbutyl)-N'-phenyl-p-phenylenediamine quinone] which results in increased expression of MYO15B mRNA (PMID 38574660)
- [the compound results in increased abundance of N-(1,3-dimethylbutyl)-N'-phenyl-p-phenylenediamine quinone] which results in decreased expression of MYO5A mRNA (PMID 38574660)
- [the compound results in increased abundance of N-(1,3-dimethylbutyl)-N'-phenyl-p-phenylenediamine quinone] which results in decreased expression of MYO6 mRNA (PMID 38574660)
- [the compound results in increased abundance of N-(1,3-dimethylbutyl)-N'-phenyl-p-phenylenediamine quinone] which results in decreased expression of MYOCD mRNA (PMID 38574660)
- [the compound results in increased abundance of N-(1,3-dimethylbutyl)-N'-phenyl-p-phenylenediamine quinone] which results in decreased expression of MYSM1 mRNA (PMID 38574660)
- [the compound results in increased abundance of N-(1,3-dimethylbutyl)-N'-phenyl-p-phenylenediamine quinone] which results in decreased expression of MYZAP mRNA (PMID 38574660)
- [the compound results in increased abundance of N-(1,3-dimethylbutyl)-N'-phenyl-p-phenylenediamine quinone] which results in increased expression of MZF1 mRNA (PMID 38574660)
- [the compound results in increased abundance of N-(1,3-dimethylbutyl)-N'-phenyl-p-phenylenediamine quinone] which results in decreased expression of NAE1 mRNA (PMID 38574660)
- [the compound results in increased abundance of N-(1,3-dimethylbutyl)-N'-phenyl-p-phenylenediamine quinone] which results in decreased expression of NAMPT mRNA (PMID 38574660)
- [the compound results in increased abundance of N-(1,3-dimethylbutyl)-N'-phenyl-p-phenylenediamine quinone] which results in increased expression of NAT9 mRNA (PMID 38574660)
- [the compound results in increased abundance of N-(1,3-dimethylbutyl)-N'-phenyl-p-phenylenediamine quinone] which results in decreased expression of NBEAL1 mRNA (PMID 38574660)
- [the compound results in increased abundance of N-(1,3-dimethylbutyl)-N'-phenyl-p-phenylenediamine quinone] which results in increased expression of NCBP2AS2 mRNA (PMID 38574660)
- [the compound results in increased abundance of N-(1,3-dimethylbutyl)-N'-phenyl-p-phenylenediamine quinone] which results in decreased expression of NCKAP1 mRNA (PMID 38574660)
- [the compound results in increased abundance of N-(1,3-dimethylbutyl)-N'-phenyl-p-phenylenediamine quinone] which results in decreased expression of ND5 mRNA (PMID 38574660)
- [the compound results in increased abundance of N-(1,3-dimethylbutyl)-N'-phenyl-p-phenylenediamine quinone] which results in decreased expression of NDE1 mRNA (PMID 38574660)
- [the compound results in increased abundance of N-(1,3-dimethylbutyl)-N'-phenyl-p-phenylenediamine quinone] which results in increased expression of NDUFA7 mRNA (PMID 38574660)
- [the compound results in increased abundance of N-(1,3-dimethylbutyl)-N'-phenyl-p-phenylenediamine quinone] which results in increased expression of NDUFB7 mRNA (PMID 38574660)
- [the compound results in increased abundance of N-(1,3-dimethylbutyl)-N'-phenyl-p-phenylenediamine quinone] which results in decreased expression of NEDD4 mRNA (PMID 38574660)
- [the compound results in increased abundance of N-(1,3-dimethylbutyl)-N'-phenyl-p-phenylenediamine quinone] which results in decreased expression of NEK7 mRNA (PMID 38574660)
- [the compound results in increased abundance of N-(1,3-dimethylbutyl)-N'-phenyl-p-phenylenediamine quinone] which results in decreased expression of NEO1 mRNA (PMID 38574660)
- [the compound results in increased abundance of N-(1,3-dimethylbutyl)-N'-phenyl-p-phenylenediamine quinone] which results in decreased expression of NFAT5 mRNA (PMID 38574660)
- [the compound results in increased abundance of N-(1,3-dimethylbutyl)-N'-phenyl-p-phenylenediamine quinone] which results in decreased expression of NFATC3 mRNA (PMID 38574660)
- [the compound results in increased abundance of N-(1,3-dimethylbutyl)-N'-phenyl-p-phenylenediamine quinone] which results in increased expression of NFKBIB mRNA (PMID 38574660)
- [the compound results in increased abundance of N-(1,3-dimethylbutyl)-N'-phenyl-p-phenylenediamine quinone] which results in decreased expression of NHLRC3 mRNA (PMID 38574660)
- [the compound results in increased abundance of N-(1,3-dimethylbutyl)-N'-phenyl-p-phenylenediamine quinone] which results in decreased expression of NID1 mRNA (PMID 38574660)
- [the compound results in increased abundance of N-(1,3-dimethylbutyl)-N'-phenyl-p-phenylenediamine quinone] which results in decreased expression of NIFK mRNA (PMID 38574660)
- [the compound results in increased abundance of N-(1,3-dimethylbutyl)-N'-phenyl-p-phenylenediamine quinone] which results in decreased expression of NIT2 mRNA (PMID 38574660)
- [the compound results in increased abundance of N-(1,3-dimethylbutyl)-N'-phenyl-p-phenylenediamine quinone] which results in increased expression of NKX2-4 mRNA (PMID 38574660)
- [the compound results in increased abundance of N-(1,3-dimethylbutyl)-N'-phenyl-p-phenylenediamine quinone] which results in decreased expression of NLK mRNA (PMID 38574660)
- [the compound results in increased abundance of N-(1,3-dimethylbutyl)-N'-phenyl-p-phenylenediamine quinone] which results in decreased expression of NOC3L mRNA (PMID 38574660)
- [the compound results in increased abundance of N-(1,3-dimethylbutyl)-N'-phenyl-p-phenylenediamine quinone] which results in increased expression of NOS3 mRNA (PMID 38574660)
- [the compound results in increased abundance of N-(1,3-dimethylbutyl)-N'-phenyl-p-phenylenediamine quinone] which results in increased expression of NOSIP mRNA (PMID 38574660)
- [the compound results in increased abundance of N-(1,3-dimethylbutyl)-N'-phenyl-p-phenylenediamine quinone] which results in decreased expression of NOTCH1 mRNA (PMID 38574660)
- [the compound results in increased abundance of N-(1,3-dimethylbutyl)-N'-phenyl-p-phenylenediamine quinone] which results in decreased expression of NOTCH2 mRNA (PMID 38574660)
- [the compound results in increased abundance of N-(1,3-dimethylbutyl)-N'-phenyl-p-phenylenediamine quinone] which results in increased expression of NOVA2 mRNA (PMID 38574660)
- [the compound results in increased abundance of N-(1,3-dimethylbutyl)-N'-phenyl-p-phenylenediamine quinone] which results in increased expression of NPRL2 mRNA (PMID 38574660)
- [the compound results in increased abundance of N-(1,3-dimethylbutyl)-N'-phenyl-p-phenylenediamine quinone] which results in increased expression of NR2C2AP mRNA (PMID 38574660)
- [the compound results in increased abundance of N-(1,3-dimethylbutyl)-N'-phenyl-p-phenylenediamine quinone] which results in decreased expression of NR4A3 mRNA (PMID 38574660)
- [the compound results in increased abundance of N-(1,3-dimethylbutyl)-N'-phenyl-p-phenylenediamine quinone] which results in decreased expression of NRIP1 mRNA (PMID 38574660)
- [the compound results in increased abundance of N-(1,3-dimethylbutyl)-N'-phenyl-p-phenylenediamine quinone] which results in decreased expression of NT5C3 mRNA (PMID 38574660)
- [the compound results in increased abundance of N-(1,3-dimethylbutyl)-N'-phenyl-p-phenylenediamine quinone] which results in decreased expression of NT5E mRNA (PMID 38574660)
- [the compound results in increased abundance of N-(1,3-dimethylbutyl)-N'-phenyl-p-phenylenediamine quinone] which results in increased expression of NTMT1 mRNA (PMID 38574660)
- [the compound results in increased abundance of N-(1,3-dimethylbutyl)-N'-phenyl-p-phenylenediamine quinone] which results in increased expression of NUBP2 mRNA (PMID 38574660)
- [the compound results in increased abundance of N-(1,3-dimethylbutyl)-N'-phenyl-p-phenylenediamine quinone] which results in decreased expression of NUCKS1 mRNA (PMID 38574660)
- [the compound results in increased abundance of N-(1,3-dimethylbutyl)-N'-phenyl-p-phenylenediamine quinone] which results in increased expression of NUDT16L2 mRNA (PMID 38574660)
- [the compound results in increased abundance of N-(1,3-dimethylbutyl)-N'-phenyl-p-phenylenediamine quinone] which results in decreased expression of NUP62CL mRNA (PMID 38574660)
- [the compound results in increased abundance of N-(1,3-dimethylbutyl)-N'-phenyl-p-phenylenediamine quinone] which results in decreased expression of NXF2 mRNA (PMID 38574660)
- [the compound results in increased abundance of N-(1,3-dimethylbutyl)-N'-phenyl-p-phenylenediamine quinone] which results in decreased expression of NXF3 mRNA (PMID 38574660)

Compound: N-(1,3-dimethylbutyl)-N'-phenyl-1,4-phenylenediamine (MeSH C016096)
